Thiamine
Coturnix japonica, Comparative Toxicogenomics Database, MeSH D013831

Thiamine results in increased activity of protein:
- ACHE, BCHE, CAT (PMID 33166511)

Thiamine results in increased expression of protein:
- BCL2, IL6, PTGS2 (PMID 33166511)

Thiamine results in decreased expression of protein:
- IL1B (PMID 33166511)

Interactions in context:
- Thiamine inhibits the reaction [Chlorpyrifos results in decreased activity of ACHE protein] (PMID 33166511)
- Thiamine inhibits the reaction [Chlorpyrifos results in decreased activity of BCHE protein] (PMID 33166511)
- Thiamine inhibits the reaction [Chlorpyrifos results in decreased expression of BCL2 protein] (PMID 33166511)
- Thiamine promotes the reaction [Chlorpyrifos results in increased activity of CAT protein] (PMID 33166511)
- Thiamine inhibits the reaction [Chlorpyrifos results in increased expression of IL1B protein] (PMID 33166511)
- Thiamine inhibits the reaction [Chlorpyrifos results in increased expression of IL6 protein] (PMID 33166511)
- Thiamine inhibits the reaction [Chlorpyrifos results in increased expression of NOS2 protein] (PMID 33166511)
- Thiamine inhibits the reaction [Chlorpyrifos results in increased expression of PTGS2 protein] (PMID 33166511)

Effects on cell and tissue processes:
- [Chlorpyrifos co-treated with Thiamine] results in increased glutathione transferase activity, in Brain (PMID 33166511)
- Thiamine results in increased glutathione transferase activity, in Brain (PMID 33166511)
- Thiamine affects lipid oxidation, in Brain (PMID 33166511)
- [Thiamine affects lipid oxidation] which results in decreased abundance of Malondialdehyde, in Brain (PMID 33166511)
- Thiamine inhibits the reaction [[Chlorpyrifos affects lipid oxidation] which results in increased abundance of Malondialdehyde], in Brain (PMID 33166511)
- [Chlorpyrifos co-treated with Thiamine] results in increased superoxide dismutase activity, in Brain (PMID 33166511)
